Pathway: IMP biosynthesis via de novo pathway
Organism: Shewanella denitrificans (strain OS217 / ATCC BAA-1090 / DSM 15013)

Class: Purine metabolism

Sub-pathway: 5-amino-1-(5-phospho-D-ribosyl)imidazole from N(2)-formyl-N(1)-(5-phospho-D-ribosyl)glycinamide
Step 1 of 2: Phosphoribosylformylglycinamidine synthase, gene purL (Sden_1273), UniProt Q12PR7, EC 6.3.5.3
  N(2)-formyl-N(1)-(5-phospho-beta-D-ribosyl)glycinamide + L-glutamine + ATP + H2O = 2-formamido-N(1)-(5-O-phospho-beta-D-ribosyl)acetamidine + L-glutamate + ADP + phosphate + H(+) [RHEA:17129]
  Location: Cytoplasm
  Function: Phosphoribosylformylglycinamidine synthase involved in the purines biosynthetic pathway. Catalyzes the ATP-dependent conversion of formylglycinamide ribonucleotide (FGAR) and glutamine to yield formylglycinamidine ribonucleotide (FGAM) and glutamate.
  Evidence for the pathway: by sequence model
Step 2 of 2: Phosphoribosylformylglycinamidine cyclo-ligase, gene purM (Sden_2094), UniProt Q12MF0, EC 6.3.3.1
  2-formamido-N(1)-(5-O-phospho-beta-D-ribosyl)acetamidine + ATP = 5-amino-1-(5-phospho-beta-D-ribosyl)imidazole + ADP + phosphate + H(+) [RHEA:23032]
  Location: Cytoplasm
  Evidence for the pathway: by sequence model

Sub-pathway: 5-amino-1-(5-phospho-D-ribosyl)imidazole-4-carboxamide from 5-amino-1-(5-phospho-D-ribosyl)imidazole-4-carboxylate
Step 1 of 2: Phosphoribosylaminoimidazole-succinocarboxamide synthase, gene purC (Sden_3063), UniProt Q12JN5, EC 6.3.2.6
  5-amino-1-(5-phospho-D-ribosyl)imidazole-4-carboxylate + L-aspartate + ATP = (2S)-2-[5-amino-1-(5-phospho-beta-D-ribosyl)imidazole-4-carboxamido]succinate + ADP + phosphate + 2 H(+) [RHEA:22628]
  Evidence for the pathway: by sequence model

Sub-pathway: 5-formamido-1-(5-phospho-D-ribosyl)imidazole-4-carboxamide from 5-amino-1-(5-phospho-D-ribosyl)imidazole-4-carboxamide (10-formyl THF route)
Step 1 of 1: Bifunctional purine biosynthesis protein PurH, gene purH (Sden_3407), UniProt Q12IP4, EC 2.1.2.3, 3.5.4.10
  (6R)-10-formyltetrahydrofolate + 5-amino-1-(5-phospho-beta-D-ribosyl)imidazole-4-carboxamide = 5-formamido-1-(5-phospho-D-ribosyl)imidazole-4-carboxamide + (6S)-5,6,7,8-tetrahydrofolate [RHEA:22192]
  IMP + H2O = 5-formamido-1-(5-phospho-D-ribosyl)imidazole-4-carboxamide [RHEA:18445]
  Evidence for the pathway: by sequence model

Sub-pathway: IMP from 5-formamido-1-(5-phospho-D-ribosyl)imidazole-4-carboxamide
Step 1 of 1: Bifunctional purine biosynthesis protein PurH, gene purH (Sden_3407), UniProt Q12IP4, EC 2.1.2.3, 3.5.4.10
  (6R)-10-formyltetrahydrofolate + 5-amino-1-(5-phospho-beta-D-ribosyl)imidazole-4-carboxamide = 5-formamido-1-(5-phospho-D-ribosyl)imidazole-4-carboxamide + (6S)-5,6,7,8-tetrahydrofolate [RHEA:22192]
  IMP + H2O = 5-formamido-1-(5-phospho-D-ribosyl)imidazole-4-carboxamide [RHEA:18445]
  Evidence for the pathway: by sequence model
